# S-(hydroxymethyl)glutathione dehydrogenase
EC 1.1.1.284
Class: Oxidoreductases > Acting on the CH-OH group of donors > With NAD+ or NADP+ as acceptor
Systematic name: S-(hydroxymethyl)glutathione:NAD+ oxidoreductase
Also called: NAD-linked formaldehyde dehydrogenase (incorrect); formaldehyde dehydrogenase (incorrect); formic dehydrogenase (incorrect); class III alcohol dehydrogenase; ADH3; chi-ADH; FDH (incorrect); formaldehyde dehydrogenase (glutathione) (incorrect); GS-FDH (incorrect); glutathione-dependent formaldehyde dehydrogenase (incorrect); GD-FALDH; NAD- and glutathione-dependent formaldehyde dehydrogenase; NAD-dependent formaldehyde dehydrogenase (incorrect)

Reaction
* S-(hydroxymethyl)glutathione + NAD(P)+ = S-formylglutathione + NAD(P)H + H+

Reactions in KEGG
* S-(Hydroxymethyl)glutathione + NAD+ <=> S-Formylglutathione + NADH + H+ (R06983)
* S-(Hydroxymethyl)glutathione + NADP+ <=> S-Formylglutathione + NADPH + H+ (R07140)

Substrates
* S-(hydroxymethyl)glutathione; NAD+; NADP+

Products
* S-formylglutathione; NADH; NADPH; H+

Pathways
* Methane metabolism (map00680)
* Metabolic pathways (map01100)
* Microbial metabolism in diverse environments (map01120)

Comment
* The substrate, S-(hydroxymethyl)glutathione, forms spontaneously from glutathione and formaldehyde; its rate of formation is increased in some bacteria by the presence of EC 4.4.1.22, S-(hydroxymethyl)glutathione synthase. This enzyme forms part of the pathway that detoxifies formaldehyde, since the product is hydrolysed by EC 3.1.2.12, S-formylglutathione hydrolase. The human enzyme belongs to the family of zinc-dependent alcohol dehydrogenases. Also specifically reduces S-nitrosylglutathione.

Orthologs
* S-(hydroxymethyl)glutathione dehydrogenase / alcohol dehydrogenase (frmA, ADH5, K00121): human ADH5; budding yeast SFA1; Arabidopsis AT1G22430, AT1G22440, AT4G22110, AT5G42250, HOT5; E. coli frmA

History
* EC 1.1.1.284 created 2005 (EC 1.2.1.1 created 1961, modified 1982, modified 2002, part transferred 2005 to EC 1.1.1.284)

References
* Jakoby WB. Aldehyde dehydrogenases. In: Boyer PD, Lardy H, Myrback K (eds). The Enzymes. 2nd ed. Vol. 7. New York: Academic Press; 1963. p. 203-221.
* Rose ZB and Racker E. Formaldehyde dehydrogenase. Methods Enzymol 9:357-360 (1966)
* Liu L et al. A metabolic enzyme for S-nitrosothiol conserved from bacteria to humans. Nature 410:490-4 (2001) PMID:11260719
* Sanghani PC et al. Kinetic mechanism of human glutathione-dependent formaldehyde dehydrogenase. Biochemistry 39:10720-9 (2000) PMID:10978156
* van Ophem PW and Duine JA. NAD- and co-substrate (GSH or factor)-dependent formaldehyde dehydrogenases from methylotrophic microorganisms act as a class III alcohol dehydrogenase. FEMS Microbiol Lett 116:87-94 (1994)
* Ras J et al. Isolation, sequencing, and mutagenesis of the gene encoding NAD- and glutathione-dependent formaldehyde dehydrogenase (GD-FALDH) from Paracoccus denitrificans, in which GD-FALDH is essential for methylotrophic growth. J Bacteriol 177:247-51 (1995) PMID:7798140
* Barber RD et al. Characterization of a glutathione-dependent formaldehyde dehydrogenase from Rhodobacter sphaeroides. J Bacteriol 178:1386-93 (1996) PMID:8631716
